Reaction: H(+) (MNXM1) [side 1] + ADP (MNXM40333) [side 1] + L-phenylalanine (MNXM741664) [side 1] + phosphate (MNXM9) [side 1] = ATP (MNXM3) [side 1] + L-phenylalanine (MNXM741664) [side 2] + H2O (WATER) [side 1]
Mass and charge balanced. Transport between compartments.
Compounds:
- H(+) (MNXM1; mnx:PROTON), H, charge 1, SMILES [H+]
- ADP (MNXM40333; chebi:456216), C10H12N5O10P2, charge -3, SMILES NC1=NC=NC2=C1N=CN2[C@@H]1O[C@H](COP(=O)([O-])OP(=O)([O-])[O-])[C@@H](O)[C@H]1O
- L-phenylalanine (MNXM741664; chebi:58095), C9H11NO2, charge 0, SMILES [NH3+][C@@H](CC1=CC=CC=C1)C(=O)[O-]
- phosphate (MNXM9; chebi:43474), HO4P, charge -2, SMILES [H]OP(=O)([O-])[O-]
- ATP (MNXM3; chebi:30616), C10H12N5O13P3, charge -4, SMILES NC1=NC=NC2=C1N=CN2[C@@H]1O[C@H](COP(=O)([O-])OP(=O)([O-])OP(=O)([O-])[O-])[C@@H](O)[C@H]1O
- H2O (WATER; mnx:WATER), H2O, charge 0, SMILES [H]O[H]

The same reaction in each source database:
- BiGG: ADP C10H12N5O10P2 [cytosol] + H+ [cytosol] + L-Phenylalanine [cytosol] + Phosphate [cytosol] = ATP C10H12N5O13P3 [cytosol] + H2O H2O [cytosol] + L-Phenylalanine [extracellular]
- MetaCyc: L-phenylalanine [outside] + ATP [inside] + H2O [inside] => L-phenylalanine [inside] + ADP [inside] + phosphate [inside] + H+ [inside]
- ModelSEED: H2O [inside] + ATP [inside] + L-Phenylalanine [outside] = ADP [inside] + Phosphate [inside] + L-Phenylalanine [inside] + H+ [inside]

Names: nonpolar-amino-acid-transporting ATPase; 3.6.3.22-RXN.ce.metaexp.PHE_PHE; ATP phosphohydrolase (nonpolar-amino-acid-transporting); ABC-type nonpolar-amino-acid transporter
EC numbers: 3.6.3.22 (Transferred entry: 7.4.2.2); 7.4.2.2 (ABC-type nonpolar-amino-acid transporter)
Source identifiers: BiGG PHEabc, MetaCyc TRANS-RXN-312, ModelSEED rxn18584
MetaNetX MNXR123979
